Differentially expressed transcripts in FSGS were enriched in the JAK-STAT pathway in the glomeruli
JAK-STAT signaling is activated in the kidney and peripheral blood cells of patients with focal segmental glomerulosclerosis. Jianling Tao, et al. Kidney Int. 2018 Oct;94(4):795-808. PMC6744284, F7

Differentially expressed transcripts in FSGS were enriched in the JAK-STAT pathway in the glomeruli. (A) Signaling network nodes highlighted in purple indicate those genes that were differentially expressed in FSGS relative to living donor controls, while shading of the nodes indicates up-regulation (red) or down-regulation (green) in FSGS relative to living donor controls. (B) Predicated activation of STAT related signaling nodes in the glomeruli with evidence supporting activation of STAT1 indicated (C). Network supporting STAT1 activation in the glomeruli. Orange and blue connections indicate that STAT1 can induce or inhibit expression of downstream genes. These findings are consistent with STAT1 activation. Yellow connections indicate findings that are inconsistent with STAT1 activation, while grey lines are findings that neither support nor reject the predicated activation of STAT1.

Candidate Homo sapiens genes, from OCR of the figure and alias matching: GAST, MTOR, IFNG, CD14, FOS
Candidate Mus musculus genes, from OCR of the figure and alias matching: Gast, ci, Sta, Mtor, Ps, Ifng, Cd14, Stat3, tor, Fos
